RHEA:51644: cholesterol 7-desaturase

Enzyme classification: EC 1.14.19.21, cholesterol 7-desaturase
Equation: cholesterol + NADH + O2 + H(+) = 7-dehydrocholesterol + NAD(+) + 2 H2O
Left side:
- cholesterol: CHEBI:16113; formula C27H46O, charge 0; SMILES CC(C)CCC[C@@H](C)[C@H]1CC[C@H]2[C@@H]3CC=C4C[C@@H](O)CC[C@]4(C)[C@H]3CC[C@]12C
- NADH [NADH(2−)]: CHEBI:57945; formula C21H27N7O14P2, charge -2; SMILES NC(=O)C1=CN([C@@H]2O[C@H](COP(=O)([O-])OP(=O)([O-])OC[C@H]3O[C@@H](n4cnc5c(N)ncnc54)[C@H](O)[C@@H]3O)[C@@H](O)[C@H]2O)C=CC1
- O2 [dioxygen]: CHEBI:15379; formula O2, charge 0; SMILES O=O
- H(+) [hydron]: CHEBI:15378; formula H, charge 1; SMILES [H+]
Right side:
- 7-dehydrocholesterol [cholesta-5,7-dien-3β-ol]: CHEBI:17759; formula C27H44O, charge 0; SMILES CC(C)CCC[C@@H](C)[C@H]1CC[C@H]2C3=CC=C4C[C@@H](O)CC[C@]4(C)[C@H]3CC[C@]12C
- NAD(+) [NAD(1−)]: CHEBI:57540; formula C21H26N7O14P2, charge -1; SMILES NC(=O)c1ccc[n+]([C@@H]2O[C@H](COP(=O)([O-])OP(=O)([O-])OC[C@H]3O[C@@H](n4cnc5c(N)ncnc54)[C@H](O)[C@@H]3O)[C@@H](O)[C@H]2O)c1
- 2 x H2O [water]: CHEBI:15377; formula H2O, charge 0; SMILES O
Reaction SMILES (left to right): [H][C@@]12C/C=C3/C[C@@H](O)CC[C@]3(C)[C@@]1([H])CC[C@@]1(C)[C@@]2([H])CC[C@]1([H])[C@H](C)CCCC(C)C.NC(=O)C1=CN([C@@H]2O[C@H](COP(=O)([O-])OP(=O)([O-])OC[C@H]3O[C@@H](N4C=NC5=C4N=CN=C5N)[C@H](O)[C@@H]3O)[C@@H](O)[C@H]2O)C=CC1.O=O.[H+]>>[H][C@@]12CC[C@]([H])([C@H](C)CCCC(C)C)[C@@]1(C)CC[C@@]1([H])/C2=C\C=C2\C[C@@H](O)CC[C@@]21C.NC(=O)C1=CC=C[N+]([C@@H]2O[C@H](COP(=O)([O-])OP(=O)([O-])OC[C@H]3O[C@@H](N4C=NC5=C4N=CN=C5N)[C@H](O)[C@@H]3O)[C@@H](O)[C@H]2O)=C1.[H]O[H].[H]O[H]
Status: approved, chemically balanced.
Gene Ontology function: GO:0170056 cholesterol 7-desaturase [NAD(P)H] activity
Cross-references: MetaCyc RXN-16379; KEGG R11007

Enzymes curated in Swiss-Prot (8 proteins, 7 organisms):
- Bombyx mori (Silk moth): nvd-Bm, Cholesterol 7-desaturase nvd (Q1JUZ2; physiological direction left-to-right; experimental; PMID:21632547)
- Caenorhabditis elegans: daf-36, Cholesterol 7-desaturase (Q17938; physiological direction left-to-right; experimental; PMID:16563875, PMID:21632547, PMID:21749634)
- Ciona intestinalis (Transparent sea squirt) (Ascidia intestinalis): nvd-Ci-1, Cholesterol 7-desaturase nvd 1 (F7J186; physiological direction left-to-right; experimental; PMID:21632547); nvd-Ci-2, Cholesterol 7-desaturase nvd 2 (F7J187; physiological direction left-to-right; experimental; PMID:21632547)
- Danio rerio (Zebrafish) (Brachydanio rerio): nvd, Cholesterol 7-desaturase nvd (Q6DHJ3; physiological direction left-to-right; experimental; PMID:21632547)
- Drosophila melanogaster (Fruit fly): nvd, Cholesterol 7-desaturase nvd (Q1JUZ1; physiological direction left-to-right; experimental; PMID:21632547)
- Hemicentrotus pulcherrimus (Sea urchin) (Strongylocentrotus pulcherrimus): nvd-Hp, Cholesterol 7-desaturase nvd (F7J188; physiological direction left-to-right; experimental; PMID:21632547)
- Xenopus laevis (African clawed frog): nvd, Cholesterol 7-desaturase nvd (F7J184; physiological direction left-to-right; experimental; PMID:21632547)

Literature: PMID:24244885, PMID:21749634, PMID:21632547, PMID:23603937
